Regulated entity: SCAMP3
Type: protein
Organism: Homo sapiens
Identifier: O14828
Protein name: Secretory carrier-associated membrane protein 3

Curated causal relations that act on it:
EGFR (Epidermal growth factor receptor) up-regulates the activity of SCAMP3 by phosphorylation at Tyr41 (QYATLDVyNPFETRE).
  Evidence (PMID 9658162; in vitro): In our efforts to identify cellular tyrosine kinases that phosphorylate SCAMPs, we are quite intrigued by the observation that among a number of kinases, only the EGFR exhibits activity toward SCAMPs. EGF catalyzes the progressive phosphorylation of the SCAMPs up to 1 h poststimulation and may enhance colocalization of the EGFR and SCAMP3 within the cell interior. EGF also induces SCAMP-EGFR association, as detected by coimmunoprecipitation, and phosphorylation of SCAMP3 is stimulated by the EGFR in vitro. These results suggest that phosphorylation of SCAMPs, either directly or indirectly, may be functionally linked to the internalization/down-regulation of the EGFR. we have observed that there are two tyrosines conserved in SCAMP1 and SCAMP3, which are not found in SCAMP2. Of these two tyrosines (Tyr37 and Tyr73 in SCAMP1; Tyr 41 and Tyr83 in SCAMP3), we consider Tyr37/41 to be a more likely site for tyrosine phosphorylation

EGFR (Epidermal growth factor receptor) acts, with unknown effect, on SCAMP3 by phosphorylation at Tyr41 (QYATLDVyNPFETRE).
  Evidence (PMID 9658162; in vitro): SCAMP3 Is Tyrosine Phosphorylated by EGFR in Vitro